MNXR137195: Elongation of fatty acids protein 2

Reaction: malonyl-CoA + hexadecanoyl-CoA = CO2 + 3-keto-C18-CoA + CoA
Not balanced or not checked.
Compounds:
- malonyl-CoA (MNXM1106093; chebi:57384), C24H33N7O19P3S, charge -5, SMILES CC(C)(COP(=O)([O-])OP(=O)([O-])OC[C@H]1O[C@@H](N2C=NC3=C2N=CN=C3N)[C@H](O)[C@@H]1OP(=O)([O-])[O-])[C@@H](O)C(=O)NCCC(=O)NCCSC(=O)CC(=O)[O-]
- hexadecanoyl-CoA (MNXM1106160; chebi:57379), C37H62N7O17P3S, charge -4, SMILES CCCCCCCCCCCCCCCC(=O)SCCNC(=O)CCNC(=O)[C@H](O)C(C)(C)COP(=O)([O-])OP(=O)([O-])OC[C@H]1O[C@@H](N2C=NC3=C2N=CN=C3N)[C@H](O)[C@@H]1OP(=O)([O-])[O-]
- CO2 (MNXM13; chebi:16526), CO2, charge 0, SMILES O=C=O
- 3-keto-C18-CoA (MNXM6821; seedM:cpd16783)
- CoA (MNXM727276; chebi:57287), C21H32N7O16P3S, charge -4, SMILES CC(C)(COP(=O)([O-])OP(=O)([O-])OC[C@H]1O[C@@H](N2C=NC3=C2N=CN=C3N)[C@H](O)[C@@H]1OP(=O)([O-])[O-])[C@@H](O)C(=O)NCCC(=O)NCCS

The same reaction in each source database:
- ModelSEED rxn12902 (Elongation of fatty acids protein 2; ELO2_3): H+ + Malonyl-CoA + Palmitoyl-CoA = CoA + CO2 + 3-keto-C18-CoA
